5-Methylcytosine
Sus scrofa, Comparative Toxicogenomics Database, MeSH D044503

Effects on cell and tissue processes:
- [monobutyl phthalate affects C-5 methylation of cytosine] which results in decreased abundance of 5-Methylcytosine, in Oocytes (PMID 39127149)
